# neurotrophic tyrosine kinase receptor type 1
KEGG ortholog K03176
Symbol: NTRK1, TRKA
EC: 2.7.10.1

Pathways
MAPK signaling pathway (map04010)
Ras signaling pathway (map04014)
Calcium signaling pathway (map04020)
PI3K-Akt signaling pathway (map04151)
Apoptosis (map04210)
Neurotrophin signaling pathway (map04722)
Inflammatory mediator regulation of TRP channels (map04750)
Pathways in cancer (map05200)
Transcriptional misregulation in cancer (map05202)
Thyroid cancer (map05216)
Central carbon metabolism in cancer (map05230)

Diseases
Thyroid cancer (H00032)
Neuroblastoma (H00043)
Hereditary sensory and autonomic neuropathy (H00265)
Congenital pain insensitivity with anhidrosis (H01836)

Functional classification
KEGG Orthology (KO) > Brite Hierarchies > Protein families: metabolism > Protein kinases
Enzymes > 2. Transferases > 2.7  Transferring phosphorus-containing groups > 2.7.10  Protein-tyrosine kinases > 2.7.10.1  receptor protein-tyrosine kinase
Protein kinases > Receptor tyrosine kinases (RTK) > TRK family [OT]

Genes in model organisms
Homo sapiens (human): NTRK1
Mus musculus (house mouse): Ntrk1
Rattus norvegicus (rat): Ntrk1
Danio rerio (zebrafish): ntrk1

References
Tacconelli A et al. TrkA alternative splicing: a regulated tumor-promoting switch in human neuroblastoma. Cancer Cell 6:347-60 (2004) doi:10.1016/j.ccr.2004.09.011
